microRNA: hsa-miR-550a-3-5p
Species: Homo sapiens
Database: miRTarBase
Content: experimentally tested microRNA to target interactions; genes are those of the organism named

Weak evidence from HITS-CLIP, PMID 19536157 (5):
CDT1, SNX20, YTHDC1, EHHADH, TMEM151B

Weak evidence from HITS-CLIP, PMID 23313552 (16):
B4GALT1 BPNT1 DCAF7 DHODH EEIG2 EXOSC2 GABPB1 KIAA1328 LIMD1 NKRF RAB13 RAD51 STX16 ZBTB8B ZNF154 ZNF878

Weak evidence from HITS-CLIP, PMID 23824327 (21):
HSPA12B KCNJ11 STRIP2 ELP6 PCP4L1 PCCB SLC38A7 GALNT2 RBMS2 UBXN7 RD3 HAUS5 ZNF561 ZNF556 MED28 CBS ZDHHC21 FRRS1 SNAPC3 DYRK1A TTC28

Weak evidence from HITS-CLIP, PMID 28735896 (1):
- APLN (apelin)

Weak evidence from PAR-CLIP, PMID 20371350 (1):
PABPC4L

Weak evidence from PAR-CLIP, PMID 21572407 (3):
GDE1, HNRNPDL, YIPF6

Weak evidence from PAR-CLIP, PMID 22012620 (5):
PSAPL1, SMC1A, SOX11, FOXH1, MYO3A

Weak evidence from PAR-CLIP, PMID 23446348 (25):
- ANKRD62 (ankyrin repeat domain 62)
- QRFPR (pyroglutamylated RFamide peptide receptor)
- TMEM59 (transmembrane protein 59)
- FMC1 (formation of mitochondrial complex V assembly factor 1)
- MOB4 (MOB family member 4, phocein)
- KIF1C (kinesin family member 1C)
- NINJ1 (ninjurin 1)
- MKI67 (marker of proliferation Ki-67)
- ISCA2 (iron-sulfur cluster assembly 2)
- EIF3F (eukaryotic translation initiation factor 3 subunit F)
- ZDHHC18 (zDHHC palmitoyltransferase 18)
- CPM (carboxypeptidase M)
- HSPE1-MOB4 (HSPE1-MOB4 readthrough)
- RNF222 (ring finger protein 222)
- NKAP (NFKB activating protein)
- KCNK6 (potassium two pore domain channel subfamily K member 6)
- ZNF277 (zinc finger protein 277)
- CLK4 (CDC like kinase 4)
- NPR1 (natriuretic peptide receptor 1)
- ABRAXAS1 (abraxas 1, BRCA1 A complex subunit)
- NT5C2 (5'-nucleotidase, cytosolic II)
- LSM11 (LSM11, U7 small nuclear RNA associated)
- PPP1R15B (protein phosphatase 1 regulatory subunit 15B)
- CDCA7 (cell division cycle associated 7)
- KLHL15 (kelch like family member 15)

Weak evidence from PAR-CLIP, PMID 23592263 (6):
NT5C1B, YOD1, KLF6, FZD6, NT5C1B-RDH14, ACTR1A

Weak evidence from PAR-CLIP, PMID 24398324 (1):
- SEMA4C (semaphorin 4C)

Weak evidence from PAR-CLIP, PMID 26701625 (3):
KLHL21, RPS6KB1, UNC5B

Weak evidence from PAR-CLIP, PMID 27292025 (4):
- ZNF70 (zinc finger protein 70)
- ERCC1 (ERCC excision repair 1, endonuclease non-catalytic subunit)
- TMX2 (thioredoxin related transmembrane protein 2)
- ZNF394 (zinc finger protein 394)
